pks1 (ZFIN:ZDB-GENE-030131-2238)
GO-CAM causal activity model. Organism: Danio rerio.

Annotated activities:
- pks1 acts causally upstream of or within otolith formation [mutant phenotype: PMID 31188077]